SARS-CoV-2 Infection

Organism: Homo sapiens
Source: Reactome R-HSA-9694516

Parent pathway: SARS-CoV Infections
Contains the pathways:
- Early SARS-CoV-2 Infection Events (followed by: Late SARS-CoV-2 Infection Events)
- Late SARS-CoV-2 Infection Events
- SARS-CoV-2-host interactions

This pathway, SARS-CoV-2 infection of human cells (COVID-19), was initially generated via electronic inference from the manually curated and reviewed Reactome SARS-CoV-1 (Human SARS coronavirus) infection pathway. The inference process created SARS-CoV-2 events corresponding to each event in the SARS-CoV-1 pathway and populated those events with SARS-CoV-2 protein-containing physical entities based on orthology to SARS-CoV-1 proteins (https://reactome.org/documentation/inferred-events). All of these computationally created events and entities have been reviewed by Reactome curators and modified as appropriate where recently published experimental data indicate the existences of differences between the molecular details of the SARS-CoV-1 and SARS-CoV-2 infection pathways.
SARS‑CoV‑2 infection begins with the binding of viral S (spike) protein to cell surface angiotensin converting enzyme 2 (ACE2) and endocytosis of the bound virion. Within the endocytic vesicle, host proteases mediate cleavage of S protein into S1 and S2 fragments, leading to S2‑mediated fusion of the viral and host endosome membranes and release of the viral capsid into the host cell cytosol. The capsid is uncoated to free the viral genomic RNA, whose cap‑dependent translation produces polyprotein pp1a and, by means of a 1‑base frameshift, polyprotein pp1ab. Autoproteolytic cleavage of pp1a and pp1ab generates 15 or 16 nonstructural proteins (nsps) with various functions. Importantly, the RNA dependent RNA polymerase (RdRP) activity is encoded in nsp12. Nsp3, 4, and 6 induce rearrangement of the cellular endoplasmic reticulum membrane to form cytosolic double membrane vesicles (DMVs) where the viral replication transcription complex is assembled and anchored. With viral genomic RNA as a template, viral replicase‑transcriptase synthesizes a full length negative sense antigenome, which in turn serves as a template for the synthesis of new genomic RNA. The replicase‑transcriptase can also switch template during discontinuous transcription of the genome at transcription regulated sequences to produce a nested set of negative‑sense subgenomic (sg) RNAs, which are used as templates for the synthesis of positive‑sense sgRNAs that are translated to generate viral proteins. Finally, viral particle assembly occurs in the ER Golgi intermediate compartment (ERGIC). Viral M protein provides the scaffold for virion morphogenesis (Hartenian et al. 2020; Fung & Liu 2019; Masters 2006).
This Reactome module also describes molecular mechanisms by which SARS-CoV-2 modulates innate and adaptive immune responses, autophagy, host translation, intracellular signaling and regulatory pathways, and PDZ-mediated cell-cell junctions, mostly annotated from studies of cells infected with SARS-CoV-2.
References, PMID: 27344959, 32661197, 16877062, 31226023, 12730501

Members (sub-pathways included) (315): 11236, 11237, 11320, 11325, 11331, AAAS, ACE2, AGRN, AKT1, AKT2, AKT3, ANO1, ANO10, ANO2, ANO3, ANO4, ANO5, ANO6, ANO7, ANO8, ANO9, ATG14, B2M, BECN1, CANX, CAV1, CHMP2A, CHMP2B, CHMP3, CHMP4A, CHMP4B, CHMP4C, CHMP6, CHMP7, CHUK, CNBP, CRB3, CREBBP, CSNK1A1, CTSL, DAD1, DDOST, DDX20, DDX5, EDEM2, ENST00000410687, ENST00000410707, FAU, FURIN, FUT8, G3BP1, G3BP2, GALNT1, GANAB, GEMIN2, GEMIN4, GEMIN5, GEMIN6, GEMIN7, GEMIN8, GJA1, GOLGA7, GPC1, GPC2, GPC3, GPC4, GPC5, GPC6, GSK3A, GSK3B, HAVCR1, HLA-A, HLA-B, HLA-C, HLA-E, HLA-F, HLA-G, HLA-H, HSP90AA1, HSP90AB1, HSPG2, IFIH1, IFNA1, IFNA10, IFNA14, IFNA16, IFNA17, IFNA2, IFNA21, IFNA4, IFNA5, IFNA6, IFNA7, IFNA8, IFNAR1, IFNAR2, IFNB1, IKBKB, IKBKE, IKBKG, IL17A, IL17F, IL17RA, IL17RC, IRAK1, IRAK2, IRF3, IRF7, ISCU, ISG15, JAK1, KPNA2, LARP1, MAGT1, MAN1B1, MAN2A1, MAP1LC3B, MAP3K7, MASP1, MASP2, MAVS, MBL2, MGAT1, MGAT2, MGAT4A, MGAT4B, MGAT4C, MGAT5, MOGS, NDC1, NLRP12, NLRP3, NOD1, NOD2, NRP1, NUP107, NUP133, NUP153, NUP155, NUP160, NUP188, NUP205, NUP210, NUP214, NUP35, NUP37, NUP42, NUP43, NUP50, NUP54, NUP58, NUP62, NUP85, NUP88, NUP93, NUP98, OST4, OSTC, PALS1, PARP10, PARP14, PARP16, PARP4, PARP6, PARP8, PARP9, PATJ, PDPK1, PIK3C3, PIK3R4, POM121, POM121C, PRKCSH, PRMT1, PTPN11, PTPN6, RAE1, RANBP2, RB1, RIGI, RIPK2, RNF135, RPN1, RPN2, RPS10, RPS11, RPS12, RPS13, RPS14, RPS15, RPS15A, RPS16, RPS17, RPS18, RPS19, RPS2, RPS20, RPS21, RPS23, RPS24, RPS25, RPS26, RPS27, RPS27A, RPS27L, RPS28, RPS29, RPS3, RPS3A, RPS4X, RPS4Y1, RPS4Y2, RPS5, RPS6, RPS7, RPS8, RPS9, RPSA, SAR1B, SDC1, SDC2, SDC3, SDC4, SEC13, SEC23A, SEC24A, SEC24B, SEC24C, SEC24D, SEH1L, SFN, SFTPD, SIKE1, SMN1, SNRPB, SNRPD1, SNRPD2, SNRPD3, SNRPE, SNRPF, SNRPG, SRPK1, SRPK2, ST3GAL1, ST3GAL2, ST3GAL3, ST3GAL4, ST6GAL1, ST6GALNAC2, ST6GALNAC3, ST6GALNAC4, STAT1, STAT2, STING1, STT3A, STT3B, SUMO1, TAB1, TAB2, TAB3, TBK1, TJP1, TKFC, TLR1, TLR2, TLR7, TLR8, TMEM258, TMPRSS2, TOMM70, TPR, TRAF3, TRAF6, TRIM25, TRIM4, TUFM, TUSC3, TYK2, UBA52, UBB, UBC, UBE2I, UBE2N, UBE2V1, UVRAG, V00590, VCP, VHL, VPS11, VPS16, VPS18, VPS33A, VPS33B, VPS39, VPS41, VPS45, X03205, X04293, X59360, X59361, X59362, YWHAB, YWHAE, YWHAG, YWHAH, YWHAQ, YWHAZ, ZCRB1, ZDHHC11, ZDHHC2, ZDHHC20, ZDHHC3, ZDHHC5, ZDHHC8, ZDHHC9
Severe acute respiratory syndrome coronavirus 2 genes: 3a, 6, 7a, 8, 9b, E, M, MN908947.3, N, ORF1ab, S, rep